# Sodium/potassium/calcium exchanger 4 (gene SLC24A4, UniProt Q8NFF2, HMDBP03054, locus 14q32.12); also called Na(+)/K(+)/Ca(2+)-exchange protein 4, Solute carrier family 24 member 4

Organism: Homo sapiens
Location: Membrane; Multi-pass membrane protein
General function: Involved in transmembrane transport
Specific function: Transports 1 Ca(2+) and 1 K(+) in exchange for 4 Na(+)
Domains: Na_Ca_ex (PF01699)

## Associated metabolites
Calcium; Sodium

## Gene Ontology
Component: membrane part; integral to membrane; intrinsic to membrane; cell part
Process: establishment of localization; transport; transmembrane transport

## References
PMID 14702039, PMID 15489334, PMID 17974005, PMID 12508121, PMID 17952075, PMID 12379639